EC 1.14.11.24: 2'-deoxymugineic-acid 2'-dioxygenase (BRENDA)
Reaction: 2'-deoxymugineic acid + 2-oxoglutarate + O2 = mugineic acid + succinate + CO2
Class: Oxidoreductases > Acting on paired donors, with incorporation or reduction of molecular oxygen > With 2-oxoglutarate as one donor, and incorporation of one atom of oxygen into each donor
Synonyms: IDS3, mugineicacid synthase
KEGG pathways: Biosynthesis of secondary metabolites
MetaCyc pathways: hydroxylated mugineic acid phytosiderophore biosynthesis

Nakanishi, H.; Okumura, N.; Emehara, Y.; Nishizawa, N.K.; Chino, M.; Mori, S. Expression of a gene specific for iron deficiency (Ids3) in the root of Hordeum vulgare (1993), Plant Cell Physiol., 34, 401-410.
Organisms: Hordeum vulgare
Source tissue: root specifically expressed in roots of iron-deficient barley

Nakanishi, H.; Yamaguchi, H.; Sasakuma, T.; Nishizawa, N.K.; Mori, S. Two dioxygenase genes, Ids3 and Ids2, from Hordeum vulgare are involved in the biosynthesis of mugineic acid family phytosiderophores (2000), Plant Mol. Biol., 44, 199-207.
Organisms: Hordeum vulgare
Protein: IDS3 (Q40062) (L. cv. Ehimehadaka)
Substrates and products: 2'-deoxymugineic acid + 2-oxoglutarate + O2 -> mugineic acid + succinate + CO2; 3-epihydroxy-2'-deoxymugineic acid + 2-oxoglutarate + O2 -> ? + succinate + CO2
Subunits: x * 37700, calculation from nucleotide sequence
Molecular weight: 37700 Da (x * 37700, calculation from nucleotide sequence)
pI: 6
Cloning: expression in Escherichia coli
Names used: IDS3

Kobayashi, T.; Nakanishi, H.; Takahashi, M.; Kawasaki, S.; Nishizawa, N.K.; Mori, S. In vivo evidence that Ids3 from Hordeum vulgare encodes a dioxygenase that converts 2'-deoxymugineic acid to mugineic acid in transgenic rice (2001), Planta, 212, 864-871.
Organisms: Hordeum vulgare
Substrates and products: 2'-deoxymugineic acid + 2-oxoglutarate + O2 -> mugineic acid + succinate + CO2
Source tissue: root
Cloning: introduction of the Ids3 gene into Oryza sativa cultivar Nipponbare and Tsukinohikari which lack Ids3 homologues

Masuda, H.; Kobayashi, T.; Ishimaru, Y.; Takahashi, M.; Aung, M.S.; Nakanishi, H.; Mori, S.; Nishizawa, N.K. Iron-biofortification in rice by the introduction of three barley genes participated in mugineic acid biosynthesis with soybean ferritin gene (2013), Front. Plant Sci., 4, 132.
Organisms: Hordeum vulgare
Protein: gene IDS3
Function: concomitant introduction of the Glycine max ferritin gene and Hordeum vulgare mugineic acid biosynthetic genes effectively increases the seed iron level without causing iron sensitivity under iron-limited conditions in Oryza sativa, overview
Variants: introduction of Glycine max ferritin gene driven by two endosperm-specific promoters, along with Hordeum vulgare nicotianamine synthase gene HvNAS, two nicotianamine aminotransferase genes HvNAAT-A and -B, and mugineic acid synthase gene IDS3 to enhance mugineic acid production in Oryza sativa sp. japonica cv. Tsukinohikari plant seeds. Lines expressing both ferritin and mugineic acid biosynthetic genes show signs of iron-deficiency tolerance in calcareous soil, phenotypes, overview
Names used: IDS3; mugineicacid synthase